GRIP1 (Homo sapiens): relations recorded in Comparative Toxicogenomics Database
This database curates links between chemicals and genes. Its gene-to-gene pairs are inferred by rule, often only because both genes are linked to the same chemical, so the cited papers may not show a direct effect.

GRIP1 has its expression controlled by PPARA [PMID 19710929].
GRIP1 is affected by 4,4'-sulfonyldiphenol [PMID 31601247]; CGP 52608 [PMID 28238834]; FR900359 [PMID 37730182]; Lactic Acid [PMID 30851411]; N(alpha)-methyl-L-tryptophan [PMID 31054353]; N-benzyloxycarbonyl-L-leucyl-L-leucyl-L-leucinal [PMID 24224465]; O-methyleugenol [PMID 32234424]; aflatoxin B1 [PMID 30157460]; aristolochic acid A [PMID 33212167]; benzo[a]pyrene [PMID 27901495]; bisphenol A [PMID 30953815]; butanal [PMID 26079696]; cadmium atom [PMID 35301059]; cisplatin [PMID 27392435, 27594783]; coumarin [PMID 35688186]; crocidolite asbestos [PMID 17331233]; doxorubicin [PMID 29803840]; entinostat [PMID 27188386]; pirinixic acid [PMID 19710929]; potassium chromate [PMID 22714537]; valproic acid [PMID 17292431, 23179753, 25979313, 27188386].
GRIP1 is in a complex with NR1I3; RORA.